Caption: eNOS activation promotes mithormesis and healthspan extension. Calorie restriction (CR) and exercise act as slight stressors favoring low-level ROS production. Further, CR, exercise and dietary supplementation with a balanced BCAA-EAA formula enhance eNOS expression and NO production. The eNOS-NO-PGC1α pathway boosts mitochondrial renewal, with efficient energy production, and activates the endogenous antioxidant response. Thus, within a finely tuned cellular range, NO and ROS activate mithormesis, an adaptive stress resistance program promoting cell survival and prolonging healthspan. Conversely, cardiovascular risk factors uncouple eNOS and lead to superoxide (O•−2) and peroxynitrite (ONOO−), a powerful oxidant that initiates a vitious cell-damaging cycle that favors chronic age-related diseases.
Paper: Nitric oxide, interorganelle communication, and energy flow: a novel route to slow aging. Alessandra Valerio, et al. Front Cell Dev Biol. 2015;3:6. PMC4319459, F1
Pathway figure: eNOS activation promotes mithormesis and healthspan extension
